Mesoridazine Drug Metabolism Action Pathway (PW145033)

Organism: Homo sapiens
Category: Drug Action

Compounds and other labels in the diagram:
Mesoridazine